Text mining of the figure suggests these Homo sapiens genes: SHE, AR, GRB2, JUN, ERBB2, ERBB3, BAD, GSK3B, MDM2, CTNNB1

Caption: (A) The interaction between the AR and the ErbB/MAPK pathway. Parallel pathways activated by androgen and the ErbB receptor intersect at several levels. Following hormone binding in the cytoplasm, the AR-hsp-containing complex is dissociated and the steroid receptor is rapidly translocated to the nucleus. In the nucleus, AR dimerizes and binds to the DNA double helix at specific sequences called AREs. The DNA-bound AR dimer recruits a multiprotein complex containing members of the basal transcription machinery and other coactivators or corepressors (not shown), which control the transcriptional AR response. AR is then dissociated from the DNA and shuttled back to the cytoplasm where it can reassociate with hsp or ligand. Growth factors initiate signalling by binding to and sequentially activating the ErbB receptors, adaptor molecules like Grb2 and Sos, and the GTP exchange factor Ras. This in turn activates the three-tiered MAPK cascade. Crosstalk may occur in the cytoplasm, for example, when AR complexes with Shc/Src (two adaptor molecules recruited by activated receptor tyrosine kinases) to activate the MAPK pathway, leading to phosphorylation of ERK. Alternatively, ErbB2 activates the AR through ERK phosphorylation at Ser514, thereby suggesting an influence of these two pathways on each other. c-Jun is activated downstream of MEKK, which enhances the homodimerization of AR with DNA and consequently the AR response to androgen. The requirement for AR in MEKK1-induced apoptosis is not shown in this figure. (B) The interaction between AR and ErbB/PI3K/Akt. Similar to (A), ligand binding of the AR initiates dissociation from hsp, phosphorylation, and dimerization. Growth factors activate ErbB2/ErbB3 complex and recruit PI3K, which produces 3′-phosphoinositides (PIP3) and recruits PDK1 and Akt, resulting in their activation. Akt then inactivates a variety of proapoptotic molecules including Bad, caspase 3, GSK-3β, and the forkhead transcription factors (FKHR). In addition, Akt targets the AR and phosphorylates it at Ser210 and Ser790. This phosphorylation promotes PC cell survival by controversial mechanisms (marked by the question marks). Some workers hypothesize that this is through activation of AR transcription. Alternatively, it may protect the cells from androgen-induced apoptosis through ubiquitylation and degradation of the AR within an Akt/Mdm2/AR complex. Another mechanism of AR activation by Akt is through GSK-3β inactivation and nuclear accumulation of β-catenin. In the cytoplasm, AR rapidly activates PI3K and increases intracellular PIP3 by an as yet unknown mechanism. PTEN, the negative regulator of this pathway, is not shown in this figure.
Paper: Androgen-Independent Prostate Cancer: Potential Role of Androgen and ErbB Receptor Signal Transduction Crosstalk. Soha Salama El Sheikh, et al. Neoplasia. 2003 Mar;5(2):99-109. PMC1502396, F1
Pathway figure: The interaction between the AR and the ErbB/MAPK pathway
